EC 2.3.1.48: histone acetyltransferase (BRENDA) (part 17 of 26)

Function (continued):
- physiological function (histone acetyltransferase PCAF is involved in transactivation of Bcl-6 and Pax5 genes in immature B cells. PCAF takes part in transcriptional activation of B cell lymphoma-6 (Bcl-6) and paired box gene 5 (Pax5), which are essential transcription factors for normal development of B cells. The enzyme regulates various epigenetic events for transcriptional regulation through alterations in the chromatin structure); Gallus gallus [Kikuchi 2015]
- physiological function (histone acetyltransferases (HATs) play critical roles in controlling T-regulation (Treg) development); Mus musculus [Liu 2019a]
- physiological function (histone acetyltransferases (HATs) play critical roles in controlling T-regulation (Treg) development. PCAF helps protect Tregs from undergoing apoptosis upon TCR stimulation); Mus musculus [Liu 2019a]
- physiological function (histone acetyltransferases and deacetylases play critical roles in the regulation of chromatin structure and gene expression); Vitis vinifera [Aquea 2010]
- physiological function (histone and non-histone protein acetylation is involved, directly and indirectly, in controlling the duration, strength and specificity of the NF-kappaB-activating signaling pathway at multiple levels. Overview of the NF-kB-signaling pathway, IkappaBalpha and some members of the IKK complex have a nuclear function involving HAT and HDAC recruitment); Mammalia [Calao 2008]
- physiological function (in Saccharomyces cerevisiae the lysine-acetyltransferase Gcn5 (KAT2) is part of the SAGA complex and is responsible for histone acetylation widely or at specific lysines. In wild-type mitochondria the Gcn5 protein is present in the mitoplasts, suggesting a distinct mitochondrial function for Gcn5 independent from the SAGA complex and possibly another function for this protein connecting epigenetics and metabolism, role of Gcn5 as a factor involved in respiratory metabolism, overview); Saccharomyces cerevisiae [Ouyang 2019]
- physiological function (intrinsic HAT activity of p300 plays an important role in the transcriptional coactivation of CREB, c-Jun, c-Fos, c-Myb, p53, Stats, nuclear receptors, RelA GATA, p73, and others. The enzyme is involved in post-translational modifications of chromatin that play a key role in the regulation of gene expression, cell growth, and differentiation); Homo sapiens [Arif 2009]
- physiological function (isoform IDM1is a regulator of DNA demethylation. IDM1 is required for preventing DNA hypermethylation of highly homologous multicopy genes and other repetitive sequences that are normally targeted for active DNA demethylation by Repressor of Silencing 1 and related 5-methylcytosine DNA glycosylases. IDM1 binds methylated DNA at chromatin sites lacking histone H3K4 di- or trimethylation and acetylates H3 to create a chromatin environment permissible for 5-methylcytosine DNA glycosylases to function); Arabidopsis thaliana [Qian 2012]
- physiological function (lysine acetylation is a critical post-translational modification that influences protein activity, stability, and binding properties. The acetylation of histone proteins in particular is a feature of gene expression regulation. TgGCN5b is the only nuclear GCN5-family KAT known to be required for Toxoplasma tachyzoite replication); Toxoplasma gondii [Jeffers 2016a]
- physiological function (lysine acetylation is a post-translational modification of both histone and nonhistone proteins that is catalyzed by lysine acetyltransferases and plays a key role in numerous biological contexts); Homo sapiens, Saccharomyces cerevisiae [Fiorentino 2018]
- physiological function (lysine acetylation is a post-translational modification of both histone and nonhistone proteins that is catalyzed by lysine acetyltransferases and plays a key role in numerous biological contexts. Enzyme CBP is implicated in Rubinstein-Taybi syndrome and inflammation, and forms fusion proteins in acute myeloid leukemia); Homo sapiens [Fiorentino 2018]
- physiological function (lysine acetylation is a post-translational modification of both histone and nonhistone proteins that is catalyzed by lysine acetyltransferases and plays a key role in numerous biological contexts. Enzyme CLOCK is a regulator of circadian rhythm); Homo sapiens [Fiorentino 2018]
- physiological function (lysine acetylation is a post-translational modification of both histone and nonhistone proteins that is catalyzed by lysine acetyltransferases and plays a key role in numerous biological contexts. Enzyme SCR1 is involved in steroid-related transcription through pre-initiation complex formation stabilization. SRC1 KAT activity is primarily specific for histones H3 and H4, and is a consequence of ligand binding to steroid receptors. This is thought to be a mechanism by which steroid receptors and their co-activators enhance formation of a stable pre-initiation complex, thereby increasing transcription of the target genes); Homo sapiens [Fiorentino 2018]
- physiological function (lysine acetylation is a post-translational modification of both histone and nonhistone proteins that is catalyzed by lysine acetyltransferases and plays a key role in numerous biological contexts. Enzyme p300 is implicated in inflammation, esophageal squamous cell and hepatocellular carcinoma, and it forms fusion proteins in acute myeloid leukemia. The acetylase activity regulated by autoacetylation); Homo sapiens [Fiorentino 2018]
- physiological function (lysine acetylation is a post-translational modification of both histone and nonhistone proteins that is catalyzed by lysine acetyltransferases and plays a key role in numerous biological contexts. GCN5 is upregulated in non-small cell lung carcinoma, colon cancer, and glioma, and implicated in type 2 diabetes and AIDS. Gcn5 is essential in the activation and stabilization of the tumor suppressor p53. It acetylates peroxisome proliferator-activated receptor gamma co-activator 1alpha (PGC-1alpha), a co-activator which plays a central role in hepatic gluconeogenesis. PGC-1alpha acetylation triggers its degradation, leading to a decrease in blood and hepatic glucose output. In non-small-cell lung cancer (NSCLC), Gcn5 promotes cell proliferation by regulating the expression of cell cycle proteins cyclin D1, E1 and E2F1. In colon cancer tissues, Gcn5 overexpression is found to be dependent on both the cell cycle protein E2F1 and the oncogene c-myc); Homo sapiens [Fiorentino 2018]
- physiological function (lysine acetylation is a post-translational modification of both histone and nonhistone proteins that is catalyzed by lysine acetyltransferases and plays a key role in numerous biological contexts. MYST enzymes have their acetylase activity regulated by autoacetylation. Tip60 activates the machinery for DNA repair); Drosophila melanogaster [Fiorentino 2018]
- physiological function (lysine acetylation is a post-translational modification of both histone and nonhistone proteins that is catalyzed by lysine acetyltransferases and plays a key role in numerous biological contexts. MYST enzymes have their acetylase activity regulated by autoacetylation. Tip60 activates the machinery for DNA repair. It is involved in numerous activities such as transcription, DNA damage cellular response, apoptosis and it has been reported to regulate p53 through acetylation at Lys120); Homo sapiens [Fiorentino 2018]
- physiological function (lysine acetylation is a post-translational modification of both histone and nonhistone proteins that is catalyzed by lysine acetyltransferases and plays a key role in numerous biological contexts. PCAF acetylates the cyclin-dependent kinase inhibitor p27 leading to its degradation and facilitating cell cycle progression. PCAF is essential in the activation and stabilization of the tumor suppressor p53. It acetylates peroxisome proliferator-activated receptor gamma co-activator 1alpha (PGC-1alpha), a co-activator which plays a central role in hepatic gluconeogenesis. PGC-1alpha acetylation triggers its degradation, leading to a decrease in blood and hepatic glucose output. PCAF catalyzes the acetylation of the oncosuppressor protein PTEN on two lysine residues (Lys125 and Lys128), thereby promoting cell cycle blocking in the G1 phase after growth factor stimulation. A critical function of PCAF is the acetylation of connexin 43, which is linked to cardiac dystrophy. PCAF catalyzes the acetylation of the oncosuppressor protein PTEN on two lysine residues (Lys125 and Lys128), thereby promoting cell cycle blocking in the G1 phase after growth factor stimulation. PCAF is implicated in urothelial cancer, type 2 diabetes and cardiac dystrophy); Homo sapiens [Fiorentino 2018]
- physiological function (lysine acetylation is a post-translational modification of both histone and nonhistone proteins that is catalyzed by lysine acetyltransferases and plays a key role in numerous biological contexts. Rtt109 has a low catalytic efficiency in isolation, but it is much more active when associated with the histone chaperones Asf1 and Vps75. The two chaperones also determine substrate specificity, with the preferred substrate being H3K56 when Rtt109 is associated with Asf1, whereas H3K9 and H3K23 are acetylated when in complex with Vps75); Saccharomyces cerevisiae [Fiorentino 2018]
- physiological function (lysine acetylation is a post-translational modification of both histone and nonhistone proteins that is catalyzed by lysine acetyltransferases and plays a key role in numerous biological contexts. TAF1 is a regulatory element in hormone-related transcriptional processes); Homo sapiens, Drosophila melanogaster [Fiorentino 2018]
- physiological function (lysine acetylation is a post-translational modification of both histone and nonhistone proteins that is catalyzed by lysine acetyltransferases and plays a key role in numerous biological contexts. The MYST protein HBO1/MYST2 preferentially catalyzes the acetylation of histone H4. MYST enzymes have their acetylase activity regulated by autoacetylation. Enzyme HBO1/MYST2 is involved in regulation of DNA replication, since it interacts with proteins of the origin of replication complex (ORC1). HBO1 is involved in DNA replication); Homo sapiens [Fiorentino 2018]
- physiological function (lysine acetylation is a post-translational modification of both histone and nonhistone proteins that is catalyzed by lysine acetyltransferases and plays a key role in numerous biological contexts. The MYST protein MOF catalyzes the acetylation of p53 at lysine120, which helps to discriminate cell-cycle arrest and apoptotic functions. MYST enzymes have their acetylase activity regulated by autoacetylation); Drosophila melanogaster [Fiorentino 2018]
- physiological function (lysine acetylation is a post-translational modification of both histone and nonhistone proteins that is catalyzed by lysine acetyltransferases and plays a key role in numerous biological contexts. The MYST protein MOF catalyzes the acetylation of p53 at lysine120, which helps to discriminate cell-cycle arrest and apoptotic functions. MYST enzymes have their acetylase activity regulated by autoacetylation. MYST1/MOF is associated with tumor growth of oral tongue squamous cell carcinoma); Homo sapiens [Fiorentino 2018]
- physiological function (lysine acetylation is a post-translational modification of both histone and nonhistone proteins that is catalyzed by lysine acetyltransferases and plays a key role in numerous biological contexts. The MYST protein MORF catalyzes the acetylation of histone H3 at Lys14. MYST enzymes have their acetylase activity regulated by autoacetylation); Homo sapiens [Fiorentino 2018]
- physiological function (lysine acetylation is a post-translational modification of both histone and nonhistone proteins that is catalyzed by lysine acetyltransferases and plays a key role in numerous biological contexts. The MYST protein MOZ catalyzes the acetylation of histone H3 at Lys14. MYST enzymes have their acetylase activity regulated by autoacetylation); Homo sapiens [Fiorentino 2018]
- physiological function (lysine acetylation is a post-translational modification of both histone and nonhistone proteins that is catalyzed by lysine acetyltransferases and plays a key role in numerous biological contexts. The enzyme is a regulatory element in hormone-related transcriptional processes. It is required for RNA polymerase III transcription); Homo sapiens [Fiorentino 2018]
- physiological function (lysine acetyltransferase 8 is a histone acetyltransferase responsible for acetylating lysine 16 on histone H4 and plays a role in cell cycle progression as well as acetylation of the tumor suppressor protein p53); Homo sapiens [Wapenaar 2015]
- physiological function (lysine acetyltransferase GCN5 is a regulator of mitochondrial biogenesis via its inhibitory action on peroxisome proliferator activated receptor-gamma coactivator-1alpha (PGC-1alpha). Specific contribution of GCN5 to skeletal muscle metabolism and mitochondrial adaptations to endurance exercise in vivo); Mus musculus [Dent 2017]
- physiological function (lysine acetyltransferases (KATs) play a crucial role in modulating the expression and activity of a wide-variety of cellular pathways and processes, and therefore, may play a role during hibernation when the cell is shifting to an energy conservative, cytoprotective state. Roles for lysine acetyltransferases during mammalian hibernation); Ictidomys tridecemlineatus [Rouble 2018]
- physiological function (lysine acetyltransferases GCN5 is a transcription-related histone acetyltransferase. GCN5 is a specific lysine acetyltransferase of EGR2, a transcription factor required for CD1d-restricted invariant natural killer T (iNKT) cell development. The histone acetyltransferase GCN5 is essential for iNKT cell development during the maturation stage. GCN5-mediated acetylation positively regulated EGR2 transcriptional activity, and both genetic and pharmacological GCN5 suppression specifically inhibits the transcription of EGR2 target genes in iNKT cells, including Runx1, PLZF, IL-2Rb, and T-bet. Therefore, GCN5-mediated EGR2 acetylation is a molecular mechanism that regulates iNKT development. GCN5 has been shown to play critical roles in a variety of important biological functions including metabolic regulation, cell growth and survival, DNA damage repair, and embryonic development. Role of GCN5 in T cell immunity, overview. GCN5 is required for the development of iNKT cells in mice. GCN5 regulates the expression of genes driving iNKT development through EGR2); Mus musculus [Wang 2017]
- physiological function (p300 plays a key role in NFkappaB subunit acetylation); Homo sapiens [Chen 2008]
- physiological function (plants homozygous for T-DNA disruption alleles of GCN5 encoding a histone acetyltransferase show diminished expression of cold-regulated genes COR during cold acclimation. H3 acetylation at COR gene promoters is stimulated upon cold acclimation in gcn5 plants as in wild type plants, but the decrease in nucleosome occupancy is diminished. Thus, GCN5 is not the enzyme responsible for histone acetylation at COR gene promoters during cold acclimation); Arabidopsis thaliana [Pavangadkar 2010]
- physiological function (protein acetyl-transferase MtPat promotes survival and alters the flux of carbon from oxidative to reductive TCA reactions. Essentiality of Mt-Pat in hypoxia, role for Mt-Pat orthologues in regulating acyl-CoA ligases. Mt-Pat orthologues function to regulate the formation of acetyl-CoA. The absence of this regulation in hypoxia results in continual flux of this metabolite into oxidative TCA reactions); Mycobacterium tuberculosis [Rittershaus 2018]
- physiological function (protein acetylation catalyzed by specific histone acetyltransferases (HATs) is an essential posttranslational modification (PTM) and involved in the regulation a broad spectrum of biological processes in eukaryotes); Homo sapiens [Deng 2016]
- physiological function (protein mediates establishment of leaf polarity independently of ASYMMETRIC LEAVES2 and the trans-acting small interfering RNA-related pathway. Treatment with an inhibitor of histone deacetylases causes additive polarity defects in as2-1 east1-1 mutant plants. Isoform ELO3 may be involved, independent of the HDAC pathway, in the determination of polarity); Arabidopsis thaliana [Kojima 2011]
- physiological function (regulation of histone acetylation is fundamental to the utilization of eukaryotic genomes in chromatin. H4K16 acetylation is thought to affect the basic properties of the chromatin fiber. Male cells display twice the amount of H4K16 acetylation but reduced levels of several other acetylation motifs including H4K5, H4K12, and H3K14 acetylation as compared to female cells due to acetyltransferase MOF. Drosophila's histone acetylation system includes (1) the extensively studied model KATs (GCN5/PCAF, CBP/P300, MOF, HAT1, and TIP60), (2) less well characterized KATs (KAT6 [MOZ/MORF], HBO1, ELP3, TAF1, and ATAC2), (3) a mostly uncharacterized class of GCN5-related KATs (NAT6, NAT9, and NAT10), (4) N-terminal acetyltransferases suggested to also acetylate internal lysines (NAA10, NAA20, NAA30, NAA40, NAA50, and NAA60), (5) putative acetyltransferases with no recognizable direct homologue in non-Drosophilid species (CG5783 and CG12560), (6) the acetyltransferase ECO, and (7) a bifunctional enzyme containing a O-GlcNAcase activity and potentially a KAT activity (MGEA5, also known as NCOAT or OGA)); Drosophila melanogaster [Feller 2015]
- physiological function (role for Rtt109 and H3K56 acetylation in maintaining repetitive DNA sequences in Saccharomyces cerevisiae); Saccharomyces cerevisiae [Yang 2010]
- physiological function (targeted reduction of ELP3 specifically in the developing Drosophila nervous system leads to a hyperactive phenotype with increase in climbing and locomotor activities and sleep loss in the adult flies, a significant expansion in synaptic bouton number and axonal length and branching in the larval neuromuscular junction as well as the misregulation of genes involved in sleep, vesicle transport and fusion, and protein chaperone activity. Ubiquitous reduction of ELP3 results in lethality); Drosophila melanogaster [Singh 2010]
- physiological function (the SAGA complex contains the histone ubiquitin protease Ubp8 and the histone acetyltransferase Gcn5 and is responsible for efficient transcription of SAGA regulated genes such as GAL1 and ADH2); Saccharomyces cerevisiae [Berndsen 2008]
- physiological function (the Saccharomyces cerevisiae lysine acetyltransferase complex NuA4 is required for stress granule (SG) formation upon glucose deprivation but not heat stress. The impact of NuA4 on glucose-deprived stress granule formation is partially mediated through regulation of acetyl-CoA levels via the acetyl-CoA carboxylase Acc1. Both NuA4 and the metabolite acetyl-CoA are critical signaling pathways regulating the formation of glucose-deprived stress granules. Functionally redundant roles for Eaf7 and Gcn5 in SG formation upon glucose deprivation, overview. NuA4 is required for glucose deprivation stress granule formation but does not impact processing bodies. NuA4 does not regulate the formation of stress granules through the inhibition of translation initiation or the Snf1 pathway. Eaf1 and Eaf7 are not required for the inhibition of translation initiation upon 10 minutes glucose deprivation); Saccharomyces cerevisiae [Rollins 2017]
- physiological function (the activity of AmiPatA is regulated allosterically by Cys binding. It is likely that the Pat enzymes are carefully regulated at the transcriptional and post-translational levels in response to changes of the intracellular signals that control the acetylation of specific proteins, which in turn mould the metabolic network. The relationship between the structure and function of SvePatA and AmiPatA showed that some amino acid residues at the interface between beta1-sheet and alpha1-helix may affect the ligand-binding activity. The archetypical acetyltransferases AAPatAs possessing GNAT and ACT domains show a novel signaling pathway for regulating the acetylation of cellular proteins. The acetylation level of proteins may be closely correlated with intracellular concentrations of Asn and Cys in Actinobacteria); Actinosynnema mirum [Zhang 2018a]
- physiological function (the enzyme activity of MOZ is critical for the proliferation of hematopoietic precursors, overview); Mus musculus [Perez-Campo 2009]
- physiological function (the enzyme downregulates biofilm formation in Acinetobacter baumannii via polyamine acetylation); Acinetobacter baumannii [Tomar 2020]
- physiological function (the enzyme has an essential function in oogenesis and is essential for female fertility by regulating antioxidant gene expression. The enzyme directly regulates antioxidant gene expression in oocytes); Mus musculus [Yin 2017]
- physiological function (the enzyme is a developmental-stage-specific chromatin regulator whose activity is essential for adult but not early and midgestational murine hematopoietic maintenance. Enzyme activity is required for adult hematopoietic cell survival); Mus musculus [Valerio 2017]
- physiological function (the enzyme is required for embryonic development); Homo sapiens [Tao 2017]
- physiological function (the enzyme plays critical roles in apoptosis and DNA repair); Human immunodeficiency virus 1 [Yang 2014]
- physiological function (the histone acetyltransferase KAT2A/GCN5 (lysine acetyltransferase 2) acetylates TUBA in vascular smooth muscle cells leading to microtubule instability and promotion of VSMC migration. Deacetylation of TUBA and perturbation of microtubule stability via selective autophagic degradation of KAT2A are essential for autophagy-promoting VSMC migration); Homo sapiens [Ouyang 2019]
- physiological function (transcriptional coactivator gcn5 gene replacement mutants show a mild growth deficiency. Gcn5 is required for adaptation to stresses mediated by KCl and CaCl2, calcoflour white, MnCl2 and caffeine. The histone acetyltransferase activity of Gcn5 is required for its role in stress response); Lachancea kluyveri [Xue-Franzen 2010]
- physiological function (transcriptional coactivytor gcn5 gene replacement mutants show a mild growth deficiency. Gcn5 is required for adaptation to stresses mediated by KCl and CaCl2, calcoflour white, MnCl2 and caffeine. The histone acetyltransferase activity of Gcn5 is required for its role in stress response. Gcn5-dependent KCl response genes include membrane transporter VMR1 and heat-shock-response gene SSA4. The FLO8 gene, which encodes a transcriptional regulator, is up-regulated in the mutant. During KCl stress adaptation, Gcn5 shows a tendency for redistribution from short genes to the transcribed regions of long genes); Saccharomyces cerevisiae [Xue-Franzen 2010]
- physiological function a histone modifying complex, composed of the Lsy-12 MYST-type histone acetyltransferase, the Ing-family plant homeodomain protein Lsy-13, and plant homeodomain/bromodomain protein Lin-49, is required to first initiate and then actively maintain lateralized gene expression in the gustatory system. A combination of transcription factors, which recognize DNA in a sequence-specific manner, and a histone modifying enzyme complex are responsible for inducing and maintaining neuronal laterality. In lsy-12 mutants the normally ASER-specific gcy-5 gene is expressed bilaterally from the onset of its expression in threefold embryos; Caenorhabditis elegans [OMeara 2010]
- physiological function enzyme GCN5b seems to be essential for Toxoplasma viability. GCN5b plays a central role in transcriptional and chromatin remodeling complexes. GCN5b has a non-redundant and indispensable role in regulating gene expression required during the Toxoplasma lytic cycle GCN5b is an essential driver of tachyzoite proliferation; Toxoplasma gondii [Wang 2014]
- physiological function p300 and GCN5 are two representative lysine acetyltransferases (KATs) in mammalian cells. They possess multiple acyltransferase activities including acetylation, propionylation, and butyrylation of the epsilon-amino group of lysine residues of histones and non-histone protein substrates. The protein substrates are extensively involved in various biological events including gene expression, cell cycle, and cellular metabolism. Canonical KAT-related processes such as gene expression, DNA repair, cell cycle, and apoptosis involve both known and newly identified substrates of p300 and GCN5, overview; Homo sapiens [Han 2017]
- physiological function the enzyme GCN5 plays essential roles in various developmental processes, it has a critical function in osteogenic commitment of mesenchymal stem cells. In this role, the histone acetyltransferase activity of GCN5 is not required. Enzyme GCN5 represses nuclear factor kappa B-dependent transcription and inhibits the NF-kappaB signaling pathway. GCN5 is responsible for degradation of RelA. Acetylase activity of GCN5 is dispensable for the regulation of osteogenic differentiation of mesenchymal stem cells; Mus musculus [Zhang 2015]
- physiological function the lysine acetyltransferase complex NuA4 plays a role in phospholipid homeostasis. One role for NuA4 is the regulation of chromatin remodeling and gene transcription through the acetylation of histones H4 andH2A-Z, and NuA4 also targets nonhistone proteins; Saccharomyces cerevisiae [Dacquay 2017]

References:
[Perez-Campo 2009] Perez-Campo, F.M.; Borrow, J.; Kouskoff, V.; Lacaud, G. The histone acetyl transferase activity of monocytic leukemia zinc finger is critical for the proliferation of hematopoietic precursors (2009), Blood, 113, 4866-4874.
[Berndsen 2008] Berndsen, C.E.; Denu, J.M. Catalysis and substrate selection by histone/protein lysine acetyltransferases (2008), Curr. Opin. Struct. Biol., 18, 682-689.
[Yang 2010] Yang, J.H.; Freudenreich, C.H. The Rtt109 histone acetyltransferase facilitates error-free replication to prevent CAG/CTG repeat contractions (2010), DNA Repair, 9, 414-420.
[Chen 2008] Chen, W.; Bacanamwo, M.; Harrison, D.G. Activation of p300 histone acetyltransferase activity is an early endothelial response to laminar shear stress and is essential for stimulation of endothelial nitric-oxide synthase mRNA transcription (2008), J. Biol. Chem., 283, 16293-16298.
[Arif 2009] Arif, M.; Pradhan, S.K.; Thanuja, G.R.; Vedamurthy, B.M.; Agrawal, S.; Dasgupta, D.; Kundu, T.K. Mechanism of p300 specific histone acetyltransferase inhibition by small molecules (2009), J. Med. Chem., 52, 267-277.
[Aquea 2010] Aquea, F.; Timmermann, T.; Arce-Johnson, P. Analysis of histone acetyltransferase and deacetylase families of Vitis vinifera (2010), Plant Physiol. Biochem., 48, 194-199.
[Calao 2008] Calao, M.; Burny, A.; Quivy, V.; Dekoninck, A.; Van Lint, C. A pervasive role of histone acetyltransferases and deacetylases in an NF-kappaB-signaling code (2008), Trends Biochem. Sci., 33, 339-349.
[Xue-Franzen 2010] Xue-Franzen, Y.; Johnsson, A.; Brodin, D.; Henriksson, J.; Buerglin, T.R.; Wright, A.P. Genome-wide characterisation of the Gcn5 histone acetyltransferase in budding yeast during stress adaptation reveals evolutionarily conserved and diverged roles (2010), BMC Genomics, 11, 200.
[OMeara 2010] OMeara, M.M.; Zhang, F.; Hobert, O. Maintenance of neuronal laterality in Caenorhabditis elegans through MYST histone acetyltransferase complex components LSY-12, LSY-13 and LIN-49 (2010), Genetics, 186, 1497-1502.
[Singh 2010] Singh, N.; Lorbeck, M.T.; Zervos, A.; Zimmerman, J.; Elefant, F. The histone acetyltransferase Elp3 plays in active role in the control of synaptic bouton expansion and sleep in Drosophila (2010), J. Neurochem., 115, 493-504.
[Kojima 2011] Kojima, S.; Iwasaki, M.; Takahashi, H.; Imai, T.; Matsumura, Y.; Fleury, D.; Van Lijsebettens, M.; Machida, Y.; Machida, C. Asymmetric leaves2 and Elongator, a histone acetyltransferase complex, mediate the establishment of polarity in leaves of Arabidopsis thaliana (2011), Plant Cell Physiol., 52, 1259-1273.
[Pavangadkar 2010] Pavangadkar, K.; Thomashow, M.F.; Triezenberg, S.J. Histone dynamics and roles of histone acetyltransferases during cold-induced gene regulation in Arabidopsis (2010), Plant Mol. Biol., 74, 183-200.
[Qian 2012] Qian, W.; Miki, D.; Zhang, H.; Liu, Y.; Zhang, X.; Tang, K.; Kan, Y.; La, H.; Li, X.; Li, S.; Zhu, X.; Shi, X.; Zhang, K.; Pontes, O.; Chen, X.; Liu, R.; Gong, Z.; Zhu, J. A histone acetyltransferase regulates active DNA demethylation in Arabidopsis (2012), Science, 336, 1445-1448.
[Jeffers 2016a] Jeffers, V.; Gao, H.; Checkley, L.A.; Liu, Y.; Ferdig, M.T.; Sullivan, W.J. Garcinol inhibits GCN5-mediated lysine acetyltransferase activity and prevents replication of the parasite Toxoplasma gondii (2016), Antimicrob. Agents Chemother., 60, 2164-2170.
[Kikuchi 2015] Kikuchi, H.; Nakayama, M.; Kuribayashi, F.; Mimuro, H.; Imajoh-Ohmi, S.; Nishitoh, H.; Nakayama, T. Histone acetyltransferase PCAF is involved in transactivation of Bcl-6 and Pax5 genes in immature B cells (2015), Biochem. Biophys. Res. Commun., 467, 509-513.
[Yang 2014] Yang, C.; Ngo, L.; Zheng, Y.G. Rational design of substrate-based multivalent inhibitors of the histone acetyltransferase Tip60 (2014), ChemMedChem, 9, 537-541.
[Wapenaar 2015] Wapenaar, H.; van der Wouden, P.E.; Groves, M.R.; Rotili, D.; Mai, A.; Dekker, F.J. Enzyme kinetics and inhibition of histone acetyltransferase KAT8 (2015), Eur. J. Med. Chem., 105, 289-296.
[Zhang 2015] Zhang, P.; Liu, Y.; Jin, C.; Zhang, M.; Tang, F.; Zhou, Y. Histone acetyltransferase GCN5 regulates osteogenic differentiation of mesenchymal stem cells by inhibiting NF-kappaB (2015), J. Bone Miner. Res., 31, 391-402.
[Feller 2015] Feller, C.; Forne, I.; Imhof, A.; Becker, P.B. Global and specific responses of the histone acetylome to systematic perturbation (2015), Mol. Cell, 57, 559-571.
[Wang 2014] Wang, J.; Dixon, S.E.; Ting, L.M.; Liu, T.K.; Jeffers, V.; Croken, M.M.; Calloway, M.; Cannella, D.; Hakimi, M.A.; Kim, K.; Sullivan, W.J. Lysine acetyltransferase GCN5b interacts with AP2 factors and is required for Toxoplasma gondii proliferation (2014), PLoS Pathog., 10, e1003830.
[Han 2017] Han, Z.; Chou, C.W.; Yang, X.; Bartlett, M.G.; Zheng, Y.G. Profiling cellular substrates of lysine acetyltransferases GCN5 and p300 with orthogonal labeling and click chemistry (2017), ACS Chem. Biol., 12, 1547-1555 .
[Ouyang 2019] Ouyang, C.; Mu, J.; Lu, Q.; Li, J.; Zhu, H.; Wang, Q.; Zou, M.H.; Xie, Z. Autophagic degradation of KAT2A/GCN5 promotes directional migration of vascular smooth muscle cells by reducing TUBA/alpha-tubulin acetylation (2019), Autophagy, 2019, 1-18 .
[Tomar 2020] Tomar, J.; Hosur, R. Polyamine acetylation and substrate-induced oligomeric states in histone acetyltransferase of multiple drug resistant Acinetobacter baumannii (2020), Biochimie, 168, 268-276 .
[Zhang 2018a] Zhang, H.; Xu, X. Protein acetylation an important mechanism in actinobacteria (2018), Biosci. Rep., 38, BSR20170851 .
[Valerio 2017] Valerio, D.; Xu, H.; Eisold, M.; Woolthuis, C.; Pandita, T.; Armstrong, S. Histone acetyltransferase activity of MOF is required for adult but not early fetal hematopoiesis in mice (2017), Blood, 129, 48-59 .
[Liu 2019a] Liu, Y.; Bao, C.; Wang, L.; Han, R.; Beier, U.H.; Akimova, T.; Cole, P.A.; Dent, S.Y.R.; Hancock, W.W. Complementary roles of GCN5 and PCAF in Foxp3+ T-regulatory cells (2019), Cancers (Basel), 11, 554 .
[Rittershaus 2018] Rittershaus, E.S.C.; Baek, S.H.; Krieger, I.V.; Nelson, S.J.; Cheng, Y.S.; Nambi, S.; Baker, R.E.; Leszyk, J.D.; Shaffer, S.A.; Sacchettini, J.C.; Sassetti, C.M. A lysine acetyltransferase contributes to the metabolic adaptation to hypoxia in Mycobacterium tuberculosis (2018), Cell Chem. Biol., 25, 1495-1505.e3 .
[Wang 2017] Wang, Y.; Yun, C.; Gao, B.; Xu, Y.; Zhang, Y.; Wang, Y.; Kong, Q.; Zhao, F.; Wang, C.R.; Dent, S.Y.R.; Wang, J.; Xu, X.; Li, H.B.; Fang, D. The lysine acetyltransferase GCN5 is required for iNKT cell development through EGR2 acetylation (2017), Cell Rep., 20, 600-612 .
[Yin 2017] Yin, S.; Jiang, X.; Jiang, H.; Gao, Q.; Wang, F.; Fan, S.; Khan, T.; Jabeen, N.; Khan, M.; Ali, A.; Xu, P.; Pandita, T.; Fan, H.; Zhang, Y.; Shi, Q. Histone acetyltransferase KAT8 is essential for mouse oocyte development by regulating reactive oxygen species levels (2017), Development, 144, 2165-2174 .
[Fiorentino 2018] Fiorentino, F.; Mai, A.; Rotili, D. Lysine acetyltransferase inhibitors structure-activity relationships and potential therapeutic implications (2018), Future Med. Chem., 10, 1067-1091 .
[Dacquay 2017] Dacquay, L.; Flint, A.; Butcher, J.; Salem, D.; Kennedy, M.; Kaern, M.; Stintzi, A.; Baetz, K. NuA4 lysine acetyltransferase complex contributes to phospholipid homeostasis in Saccharomyces cerevisiae (2017), G3 (Bethesda), 7, 1799-1809 .
[Rouble 2018] Rouble, A.N.; Hawkins, L.J.; Storey, K.B. Roles for lysine acetyltransferases during mammalian hibernation (2018), J. Therm. Biol., 74, 71-76 .
[Dent 2017] Dent, J.R.; Martins, V.F.; Svensson, K.; LaBarge, S.A.; Schlenk, N.C.; Esparza, M.C.; Buckner, E.H.; Meyer, G.A.; Hamilton, D.L.; Schenk, S.; Philp, A. Muscle-specific knockout of general control of amino acid synthesis 5 (GCN5) does not enhance basal or endurance exercise-induced mitochondrial adaptation (2017), Mol. Metab., 6, 1574-1584 .
[Tao 2017] Tao, Y.; Zhong, C.; Zhu, J.; Xu, S.; Ding, J. Structural and mechanistic insights into regulation of HBO1 histone acetyltransferase activity by BRPF2 (2017), Nucleic Acids Res., 45, 5707-5719 .
[Rollins 2017] Rollins, M.; Huard, S.; Morettin, A.; Takuski, J.; Pham, T.T.; Fullerton, M.D.; Cote, J.; Baetz, K. Lysine acetyltransferase NuA4 and acetyl-CoA regulate glucose-deprived stress granule formation in Saccharomyces cerevisiae (2017), PLoS Genet., 13, e1006626 .
[Deng 2016] Deng, W.; Wang, C.; Zhang, Y.; Xu, Y.; Zhang, S.; Liu, Z.; Xue, Y. GPS-PAIL prediction of lysine acetyltransferase-specific modification sites from protein sequences (2016), Sci. Rep., 6, 39787 .